Croconazole
KEGG drug group DG01297

Class
  Antifungal
  DG01883  Imidazole antifungal

Members
  D07752  Croconazole (INN)
  D02169  Croconazole hydrochloride (JP19)
